L-tryptophan biosynthesis in Methanospirillum hungatei JF-1 (strain ATCC 27890 / DSM 864 / NBRC 100397 / JF-1)

Class: Amino-acid biosynthesis

Sub-pathway: L-tryptophan from chorismate
Step 2 of 5: Anthranilate phosphoribosyltransferase, gene trpD (Mhun_1787), UniProt Q2FKX5, EC 2.4.2.18
  N-(5-phospho-beta-D-ribosyl)anthranilate + diphosphate = 5-phospho-alpha-D-ribose 1-diphosphate + anthranilate [RHEA:11768]
  Cofactors: Mg(2+)
  Function: Catalyzes the transfer of the phosphoribosyl group of 5-phosphorylribose-1-pyrophosphate (PRPP) to anthranilate to yield N-(5'-phosphoribosyl)-anthranilate (PRA).
  Evidence for the pathway: by sequence model
